A compound

Properties:
Formula: C13H18O2
Exact mass: 206.1307
Mol weight: 206.28

Classification:
Lipids > PR  Prenol lipids > PR02 Quinones and hydroquinones > PR0201 Ubiquinones

This compound is Plastoquinol-1.
KEGG compound C02185

Cross-references:
PubChem: 5256
ChEBI: 16323
LIPIDMAPS: LMPR02010037
NIKKAJI: J2.735.622B
